KRTAP4-12 (keratin associated protein 4-12)
Signalling relations curated in SPIKE. Organism: Homo sapiens.

Interacts with: CRY1 (IP) [PMID 16189514, 16713569]; HHEX (IP) [PMID 16189514, 16713569]; ELOA2 (IP) [PMID 16189514, 16713569]; FBXW5 (IP) [PMID 16189514, 16713569]; ADAMTSL4 (IP) [PMID 16189514, 16713569]; CCDC116 (Y2H) [PMID 17145710]; SMCP (IP) [PMID 16189514, 16713569]; EIF4E2 (IP) [PMID 16189514, 16713569]; ATG12 (IP) [PMID 16189514, 16713569]; RPS28 (IP) [PMID 16713569]; PLSCR4 (IP) [PMID 16189514, 16713569]; CHIC2 (IP) [PMID 16189514, 16713569]; NPDC1 (IP) [PMID 16189514, 16713569]; ZNF417 (IP) [PMID 16189514, 16713569]; QPRT (IP) [PMID 16189514, 16713569]; THAP10 (IP) [PMID 16189514, 16713569]; GLRX3 (IP) [PMID 16189514, 16713569]; PHLDA1 (IP) [PMID 16189514, 16713569]; PNKP (IP) [PMID 16189514, 16713569]; ILF3 (IP) [PMID 16189514, 16713569]; RERE (IP) [PMID 16713569]; ZNF165 (IP) [PMID 16189514, 16713569]; ZBTB16 (IP) [PMID 16189514, 16713569]; SLC25A6 (IP) [PMID 16189514, 16713569]; PLSCR1 (IP) [PMID 16189514, 16713569]
Interacts with: CCNK (IP) [PMID 16189514, 16713569]; THAP7 (IP) [PMID 16189514, 16713569]; ZNF764 (Y2H) [PMID 16189514, 17145710]; CBX2 (IP) [PMID 16189514, 16713569]; BEX2 (IP) [PMID 16713569]; ZNF638 (IP) [PMID 16189514, 16713569]; CDC42EP1 (IP) [PMID 16189514, 16713569]; FAM107A (Y2H) [PMID 16189514, 17145710]; GRAP2 (IP) [PMID 16189514, 16713569]; NUDT18 (Y2H) [PMID 16189514, 17145710]; DLK2 (IP) [PMID 16189514, 16713569]; GPRIN2 (IP) [PMID 16189514, 16713569]; ATN1 (IP) [PMID 16713569]; CLDN2 (IP) [PMID 16189514, 16713569]; OTX1 (IP) [PMID 16189514, 16713569]; FAM76B (Y2H) [PMID 16189514]; CNTFR (IP) [PMID 16189514, 16713569]; PFKL (IP) [PMID 16189514, 16713569]; PDGFRB (IP) [PMID 16189514, 16713569]; HOXA1 (IP) [PMID 16189514, 16713569]; COL8A1 (IP) [PMID 16189514, 16713569]; DBF4B (Y2H) [PMID 16189514, 17145710]; ZNF439 (IP) [PMID 16189514, 16713569]; CCDC185 (Y2H) [PMID 16189514]; TOP3B (IP) [PMID 16189514, 16713569]
Interacts with: HOXB9 (IP) [PMID 16189514, 16713569]; ZNF408 (IP) [PMID 16189514, 16713569]; KRTAP3-2 (IP) [PMID 16189514, 16713569]; BAHD1 (IP) [PMID 16189514, 16713569]; ZNF440 (IP) [PMID 16189514, 16713569]; MEOX2 (IP) [PMID 16189514, 16713569]; SPG7 (IP) [PMID 16713569]; ZNF581 (IP) [PMID 16189514, 16713569]; TAP1 (IP) [PMID 16189514, 16713569]; ZNF426 (IP) [PMID 16189514, 16713569]; CHCHD3 (IP) [PMID 16189514, 16713569]; MRPL4 (IP) [PMID 16189514, 16713569]; AQP1 (IP) [PMID 16189514, 16713569]; CNNM3 (IP) [PMID 16189514, 16713569]; ZNF250 (IP) [PMID 16189514, 16713569]; TRIM13 (Y2H) [PMID 16189514]; SPRY2 (IP) [PMID 16713569]; ZNF655 (IP) [PMID 16189514, 16713569]; FBXL18 (IP) [PMID 16189514, 16713569]; LINGO1 (IP) [PMID 16189514, 16713569]; PRR13 (Y2H) [PMID 16189514, 17145710]; KRTAP4-12 (Y2H) [PMID 16189514]; KRTAP4-12 (Y2H) [PMID 16189514]; CATSPER1 (IP) [PMID 16189514, 16713569]; LNX1 (IP) [PMID 16189514, 16713569]
Interacts with: SLC25A10 (IP) [PMID 16189514, 16713569]